MNXR150433: teasterone,NADPH---hemoprotein reductase:oxygen oxidoreductase (lactonizing, 7-oxateasterone-forming)

Reaction: 7-Oxateasterone (MNXM726211) + [Oxidized NADPH---hemoprotein reductase] (MNXM729103) + 2 H2O (WATER) = [Reduced NADPH---hemoprotein reductase] (MNXM728239) + O2 (MNXM735438) + Teasterone (MNXM740747)
Not balanced or not checked.
Compounds:
- 7-Oxateasterone (MNXM726211; chebi:81305), C28H48O5, charge 0, SMILES CC(C)[C@H](C)[C@@H](O)[C@H](O)[C@@H](C)C1CCC2C3COC(=O)C4C[C@@H](O)CC[C@]4(C)C3CC[C@@]21C
- [Oxidized NADPH---hemoprotein reductase] (MNXM729103; keggC:C03161)
- H2O (WATER; mnx:WATER), H2O, charge 0, SMILES [H]O[H]
- [Reduced NADPH---hemoprotein reductase] (MNXM728239; keggC:C03024)
- O2 (MNXM735438; chebi:15379), O2, charge 0, SMILES O=O
- Teasterone (MNXM740747; keggC:C15791), C28H48O4, charge 0, SMILES CC(C)[C@H](C)[C@@H](O)[C@H](O)[C@@H](C)[C@H]1CCC2[C@@H]3CC(=O)[C@H]4C[C@@H](O)CC[C@]4(C)[C@H]3CC[C@@]21C
EC numbers: 1.14.14.180 (brassinolide synthase)

The same reaction in each source database:
- KEGG R08840 (teasterone,NADPH---hemoprotein reductase:oxygen oxidoreductase (lactonizing, 7-oxateasterone-forming)): Teasterone + [Reduced NADPH---hemoprotein reductase] + Oxygen <=> 7-Oxateasterone + [Oxidized NADPH---hemoprotein reductase] + 2 H2O
